CBR1 substrate
KEGG drug group DG03379

## Class
* Metabolizing enzyme substrate
* DG02972  CBR substrate

## Members
* D12789  Baxdrostat (JAN/USAN/INN)  <US>
